Ferric Compounds
Homo sapiens, Comparative Toxicogenomics Database, MeSH D005290

Ferric Compounds results in decreased expression of mRNA:
- BCL2, CYP1A1, EGR1, HMOX1, HSPA1A, HSPA6, SERPINE1, TNFRSF1A, UGT1A4 (PMID 24035972)

Ferric Compounds results in increased expression of mRNA:
- BAX, CASP3, CCL21, IL1B, MT2A, NFKB1, NOS2, TP53 (PMID 24035972)

Ferric Compounds results in increased expression of protein:
- BAX, CASP3, TP53 (PMID 24035972)

Ferric Compounds results in decreased expression of protein:
- BCL2 (PMID 24035972)

Effects on cell and tissue processes:
- Ferric Compounds results in decreased cell population proliferation, in Amnion, Epithelial Cells (PMID 24035972)
- Carnosine inhibits the reaction [[cupric chloride results in decreased cell redox homeostasis] which results in decreased reduction of Ferric Compounds], in Erythrocytes (PMID 32745495)
- [cupric chloride results in decreased cell redox homeostasis] which results in decreased reduction of Ferric Compounds, in Erythrocytes (PMID 32745495)
- Ascorbic Acid promotes the reaction [Ferric Compounds results in increased membrane lipid catabolic process], in Erythrocytes (PMID 2366755)
- Butylated Hydroxytoluene inhibits the reaction [Ferric Compounds results in increased membrane lipid catabolic process], in Erythrocytes (PMID 2366755)
- Edetic Acid inhibits the reaction [Ferric Compounds results in increased membrane lipid catabolic process], in Erythrocytes (PMID 2366755)
- Ferric Compounds results in increased membrane lipid catabolic process, in Erythrocytes (PMID 2366755)
- Glutathione promotes the reaction [Ferric Compounds results in increased membrane lipid catabolic process], in Erythrocytes (PMID 2366755)
- Phytic Acid inhibits the reaction [Ferric Compounds results in increased membrane lipid catabolic process], in Erythrocytes (PMID 2366755)
- Uric Acid inhibits the reaction [Ferric Compounds results in increased membrane lipid catabolic process], in Erythrocytes (PMID 2366755)
- Ferric Compounds results in decreased reactive oxygen species metabolic process, in Amnion, Epithelial Cells (PMID 24035972)
